D-tagatose 6-phosphate degradation in Listeria monocytogenes serovar 1/2a (strain ATCC BAA-679 / EGD-e)

Class: Carbohydrate metabolism

Sub-pathway: D-glyceraldehyde 3-phosphate and glycerone phosphate from D-tagatose 6-phosphate
Step 2 of 2: Tagatose 1,6-diphosphate aldolase, gene lacD (lmo0539), UniProt Q8Y9I9, EC 4.1.2.40
  D-tagatofuranose 1,6-bisphosphate = D-glyceraldehyde 3-phosphate + dihydroxyacetone phosphate [RHEA:22948]
  Evidence for the pathway: by sequence model
